EC 1.1.1.348: (3R)-2'-hydroxyisoflavanone reductase (BRENDA)
Synonyms: (3R,4R)-4'-methoxyisoflavan-2',4,7-triol:NADP+ 4-oxidoreductase, EC 1.1.1.246, pterocarpan synthase, pterocarpin synthase, vestitone reductase
KEGG pathways: Biosynthesis of secondary metabolites; Isoflavonoid biosynthesis
MetaCyc pathways: (-)-glycinol biosynthesis; (-)-maackiain biosynthesis; (-)-medicarpin biosynthesis

Protein:
- Medicago sativa, Phaseolus vulgaris [Guo 1995, Guo 1994a, Guo 1994b, Shao 2007, Cox 2021]

Natural substrates and products:
- (3R)-vestitone + NADPH + H+ -> (3R,4R)-4'-methoxyisoflavan-2',4,7-triol + NADP+; Medicago sativa [Guo 1995]
- (3R)-vestitone + NADPH + H+ -> (3R,4R)-4'-methoxyisoflavan-2',4,7-triol + NADP+ (vestitone reductase can only use (3R)-vestitone as substrate); Medicago sativa [Guo 1994a]
- (3R)-vestitone + NADPH + H+ -> (3R,4R)-4'-methoxyisoflavan-2',4,7-triol + NADP+ (vestitone reductase has strict substrate stereospecificity for (3R)-vestitone); Medicago sativa [Guo 1994b]
- (3R)-vestitone + NADPH + H+ => (3R,4R)-4'-methoxyisoflavan-2',4,7-triol + NADP+; Medicago sativa [Shao 2007]
- vestitone + NADP+ -> 7,2'-dihydroxy-4'-isoflavanol + NADPH + H+; Phaseolus vulgaris [Cox 2021]

Cofactors:
- NADP+; Medicago sativa [Guo 1994a, Guo 1994b]
- NADPH; Medicago sativa [Guo 1995, Shao 2007]

Inhibitors (-):
- NADPH has no inhibitory effect even at a concentration of 2.5 mM; Medicago sativa [Guo 1994b]
- not inhibited by (3S)-vestitone; Medicago sativa [Guo 1994a]
- vestitone (vestitone reductase is noticeably inhibited by vestitone concentrations in excess of 0.05 mM, the activity being inhibited over 40% at 0.25 mM vestitone); Medicago sativa [Guo 1994b]

KM:
- 0.045 mM for (3R)-vestitone (in 0.2 M sodium phosphate buffer, pH 6.0, at 30°C); Medicago sativa [Guo 1994b]

Specific activity:
- 0.25 µmol/min/mg (crude extract, in 0.2 M sodium phosphate buffer, pH 6.0, at 30°C); Medicago sativa [Guo 1994b]
- 461.1 µmol/min/mg (after 1844fold purification, in 0.2 M sodium phosphate buffer, pH 6.0, at 30°C); Medicago sativa [Guo 1994b]

Function:
- metabolism (vestitone reductase is the penultimate enzyme in medicarpin biosynthesis); Medicago sativa [Guo 1995]

Expression:
- up-regulated (the activity of vestitone reductase increases approximately 3fold 6 h after treatment with an elicitor preparation derived from yeast in alfalfa suspension cell culture. The activity remains at maximal level for 40 h); Medicago sativa [Guo 1994a]
- up-regulated (the enzyme expression is upregulated in the common bacterial blight-resistant recombinant inbred line following Xanthomonas axonopodis treatment); Phaseolus vulgaris [Cox 2021]
- up-regulated (the levels of vestitone reductase transcript greatly increase within 2 h of elicitor addition to alfalfa cell suspension cultures); Medicago sativa [Guo 1995]

Source tissue:
- not detected in stem, petiole and leaf; Medicago sativa [Guo 1995]
- leaf; Phaseolus vulgaris [Cox 2021]
- root (the highest levels of transcript is in the root); Medicago sativa [Guo 1995]
- root nodule (relatively high transcript levels are found in the nodule samples); Medicago sativa [Guo 1995]

Variants:
- Y164A (the mutation abolishes enzymatic activity); Medicago sativa [Shao 2007]
- Y164G (the mutation abolishes enzymatic activity); Medicago sativa [Shao 2007]

Subunits:
- x * 35918, calculated from amino acid sequence; Medicago sativa [Guo 1995]
- x * 38000, SDS-PAGE; Medicago sativa [Guo 1995]
- monomer (1 * 34000, SDS-PAGE); Medicago sativa [Guo 1994a]
- monomer (1 * 38000, SDS-PAGE); Medicago sativa [Guo 1994b]

Molecular weight:
- 34000 Da (1 * 34000, SDS-PAGE); Medicago sativa [Guo 1994a]
- 34000 Da (gel filtration); Medicago sativa [Guo 1994b]
- 35918 Da (x * 35918, calculated from amino acid sequence); Medicago sativa [Guo 1995]
- 38000 Da (1 * 38000, SDS-PAGE); Medicago sativa [Guo 1994b]
- 38000 Da (x * 38000, SDS-PAGE); Medicago sativa [Guo 1995]

pH optimum:
- 6; Medicago sativa [Guo 1994b]

Temperature optimum:
- 30 °C; Medicago sativa [Guo 1994b]

Crystal structure:
- hanging drop vapor diffusion method, using 0.1 M Tris-HCl (pH 8.0), 20% (w/v) polyethylene glycol 6000, 0.1 M MgCl2, at 4°C; Medicago sativa [Shao 2007]

Cloning:
- expressed in Escherichia coli BL21(DE3) cells; Medicago sativa [Shao 2007]
- expressed in Escherichia coli DH5alpha cells; Medicago sativa [Guo 1995]

Purification:
- Ni2+-NTA agarose column chromatography, Resource Q column chromatography, and Superdex 200 gel filtration; Medicago sativa [Shao 2007]
- PEG fractionation, Red-agarose column chromatography, MonoQ column chromatography, and DEAE-Sephacel gel filtration; Medicago sativa [Guo 1994b]

Names used:
- vestitone reductase; Phaseolus vulgaris [Cox 2021]

References:
[Guo 1995] Guo, L.; Paiva, N.L. Molecular cloning and expression of alfalfa (Medicago sativa L.) vestitone reductase, the penultimate enzyme in medicarpin biosynthesis (1995), Arch. Biochem. Biophys., 320, 353-360.
[Guo 1994a] Guo, L.; Dixon, R.A.; Paiva, N.L. The pterocarpan synthase of alfalfa: association and co-induction of vestitone reductase and 7,2-dihydroxy-4-methoxy-isoflavanol (DMI) dehydratase, the two final enzymes in medicarpin biosynthesis (1994), FEBS Lett., 356, 221-225.
[Guo 1994b] Guo, L.; Dixon, R.A.; Paiva, N.L. Conversion of vestitone to medicarpin in alfalfa (Medicago sativa L.) is catalyzed by two independent enzymes. Identification, purification, and characterization of vestitone reductase and 7,2-dihydroxy-4-methoxyisoflavanol dehydratase (1994), J. Biol. Chem., 269, 22372-22378.
[Shao 2007] Shao, H.; Dixon, R.A.; Wang, X. Crystal structure of vestitone reductase from alfalfa (Medicago sativa L.) (2007), J. Mol. Biol., 369, 265-276.
[Cox 2021] Cox, L.D.; Munholland, S.; Mats, L.; Zhu, H.; Crosby, W.L.; Lukens, L.; Pauls, K.P.; Bozzo, G.G. The induction of the isoflavone biosynthesis pathway is associated with resistance to common bacterial blight in Phaseolus vulgaris L. (2021), Metabolites, 11, 433 .